Relations of Homo sapiens ARL4A in Comparative Toxicogenomics Database, through Pathway Commons

ARL4A is affected by 17beta-estradiol [PMID 19484750, 31614463]; Lactic Acid [PMID 30851411]; N(alpha)-methyl-L-tryptophan [PMID 31054353]; S-(1,2-dichlorovinyl)-L-cysteine [PMID 33725128]; acrylamide [PMID 32763439]; aristolochic acid A [PMID 33212167]; benzo[a]pyrene [PMID 27901495]; benzo[a]pyrene diol epoxide I [PMID 20382639]; bisphenol A [PMID 31601247]; butanal [PMID 26079696]; cadmium atom [PMID 35301059, 37325564]; calcitriol [PMID 16002434]; copper(II) sulfate [PMID 19549813]; dicrotophos [PMID 28302478]; ethanol [PMID 29432896]; fulvestrant [PMID 31601247]; isobutanol [PMID 29432896]; leflunomide [PMID 28988120]; methylparaben [PMID 31745603]; nickel atom [PMID 23195993]; perfluorooctane-1-sulfonic acid [PMID 25812627]; perfluorooctanoic acid [PMID 19162173, 25812627]; phenobarbital [PMID 19159669, 23091169]; progesterone [PMID 18037150]; sodium arsenite [PMID 28589171].
ARL4A is affected by sunitinib [PMID 31533062]; temozolomide [PMID 31758290]; valproic acid [PMID 28001369].